# intersectin
KEGG ortholog K20045
Symbol: ITSN

[Functional classification]
  KEGG Orthology (KO) > Brite Hierarchies > Protein families: genetic information processing > Membrane trafficking
  Membrane trafficking > Endocytosis > Clathrin-mediated endocytosis > Other core components
  Membrane trafficking > Endocytosis > Lipid raft mediated endocytosis > Caveolin-mediated endocytosis
  Membrane trafficking > Others > Rho GTPase associated proteins > Rho guanine nucleotide exchange factors (GEFs)

[Genes in model organisms]
  Homo sapiens (human): ITSN2, ITSN1
  Mus musculus (house mouse): Itsn1, Itsn2
  Drosophila melanogaster (fruit fly): Dap160
  Caenorhabditis elegans (nematode): itsn-1
  Rattus norvegicus (rat): Itsn1, Itsn2
  Danio rerio (zebrafish): itsn1, itsn2b, itsn2a

[Cross-references]
  GO: 0005089

[References]
  Teckchandani A et al. The clathrin adaptor Dab2 recruits EH domain scaffold proteins to regulate integrin beta1 endocytosis. Mol Biol Cell 23:2905-16 (2012) PMID:22648170
  Novokhatska O et al. Adaptor proteins intersectin 1 and 2 bind similar proline-rich ligands but are differentially recognized by SH2 domain-containing proteins. PLoS One 8:e70546 (2013) PMID:23936226
